Protein ubiquitination in Saguinus labiatus (Red-chested mustached tamarin)

Class: Protein modification

Member: Tripartite motif-containing protein 5, gene TRIM5, UniProt Q5C8U1, EC 2.3.2.27
  S-ubiquitinyl-[E2 ubiquitin-conjugating enzyme]-L-cysteine + [acceptor protein]-L-lysine = [E2 ubiquitin-conjugating enzyme]-L-cysteine + N(6)-ubiquitinyl-[acceptor protein]-L-lysine.
  Location: Cytoplasm. Nucleus
  Function: Capsid-specific restriction factor that prevents infection from non-host-adapted retroviruses. Blocks viral replication early in the life cycle, after viral entry but before reverse transcription. In addition to acting as a capsid-specific restriction factor, also acts as a pattern recognition receptor that activates innate immune signaling in response to the retroviral capsid lattice. Binding to the viral capsid triggers its E3 ubiquitin ligase activity, and in concert with the heterodimeric ubiquitin conjugating enzyme complex UBE2V1-UBE2N (also known as UBC13-UEV1A complex) generates 'Lys-63'-linked polyubiquitin chains, which in turn are catalysts in the autophosphorylation of the MAP3K7/TAK1 complex (includes TAK1, TAB2, and TAB3). Activation of the MAP3K7/TAK1 complex by autophosphorylation results in the induction and expression of NF-kappa-B and MAPK-responsive inflammatory genes, thereby leading to an innate immune response in the infected cell. Plays a role in regulating autophagy through activation of autophagy regulator BECN1 by causing its dissociation from its inhibitors BCL2 and TAB2.
